One subsystem of Salb-GEM, a genome-scale metabolic model of Streptomyces albus J1074: 1 reaction and 3 genes.
The model file names no subsystems; reactions are grouped by the subsystem or pathway that their identifiers have in BiGG, VMH, KEGG or MetaCyc, so a group may be only a fragment of its pathway.

1. pyruvate carboxylase, EC 6.4.1.1
   ATP + Bicarbonate + Pyruvate -> ADP + H+ + Oxaloacetate + Phosphate  (cytoplasm)
   Genes: XNR_2273 or XNR_4019 or XNR_4211
   Note: Included by getModelFromHomology

Genes: XNR_2273, XNR_4019, XNR_4211

Subsystem: TCA cycle